Candidate Homo sapiens genes, from OCR of the figure and alias matching: KEAP1, MAF, CAT

Caption: Regulation of Nrf2 degradation and activation. Under normal physiological conditions, Keap1 in the cytoplasm binds to Nrf2, which is ubiquitinated and degraded by the proteasome pathway. Under oxidative stress, the Nrf2-Keap1 complex is dissociated and Nrf2 is transferred to the nucleus. In the nucleus, Nrf2 binds to downstream antioxidant response elements (ARE) and activates the transcription of antioxidant genes.
Paper: The protective effect of natural medicines against excessive inflammation and oxidative stress in acute lung injury by regulating the Nrf2 signaling pathway. Rumei Luan, et al. Front Pharmacol. 2022;13:1039022. PMC9709415, F1
Pathway figure: Protective effect of natural medicines against excessive inflammation and oxidative stress in acute lung injury by regulating the Nrf2 signaling pathway
